MNXR119636: reaction in the MetaNetX namespace

Reaction: 2 propanoate (MNXM1094052) + pre-heme d1 (MNXM1100797) + 2 5'-deoxyadenosine (MNXM1103313) + 2 H(+) (MNXM1) + 2 L-methionine (MNXM738804) = 12,18-didecarboxysiroheme (MNXM1100874) + 2 S-adenosyl-L-methionine (MNXM1363767) + 2 H2O (WATER)
Mass and charge balanced.
EC numbers: 1.2.98

The same reaction in each source database:
- MetaCyc RXN-15806: 2 S-adenosyl-L-methionine + 12,18-didecarboxysiroheme + 2 H2O => pre-heme d1 + 2 5'-deoxyadenosine + 2 L-methionine + 2 propanoate + 2 H+
- ModelSEED rxn46806: 2 H2O + 2 S-Adenosyl-L-methionine + 12,18-didecarboxysiroheme = 2 L-Methionine + 2 H+ + 2 Propionate + 2 5'-Deoxyadenosine + pre-heme d1
